Complex: KSR2-MAP2K1 heterotetramer
Species: Homo sapiens
Database: CORUM
Description: The MAPK/ERK kinase MEK is a shared effector of the frequent cancer drivers KRAS and BRAF, and was found to form a complex with KSR, a kinase suppressor of RAS. Binding of KSR to MEK creates an enlarged allosteric binding pocket for inhibitors (PMID: 32927473). The KSR1-MEK1, KSR2-MEK1 and BRAF-MEK1 complexes eluted in two peaks, representing heterodimer (minor) and heterotetramer (major) species (PMID: 32927473).
Synonyms: KSR2-MEK1 complex
Functions: MAPK cascade; mitogen-activated protein kinase kinase binding
Disease: V211D mutation in MEK1 causes resistance to MEK Inhibitors in colon cancer (PMID: 31227518).
Drugs: The MEK inhibitor trametinib binds KSR-MEK but disrupts the related RAF-MEK complex (PMID: 32927473).
Cell line: HEK293 cells, HCT116 cells
Purification: coimmunoprecipitation; western blot; x-ray crystallography
Reference: PMID 32927473

Subunits (2):
- KSR2 (kinase suppressor of ras 2): Kinase suppressor of Ras 2; 2 copies
- MAP2K1 (mitogen-activated protein kinase kinase 1): Dual specificity mitogen-activated protein kinase kinase 1; 2 copies
